MTMR6 (myotubularin related protein 6)
Signalling relations curated in SPIKE. Organism: Homo sapiens.

- Interacts with: BCL6 (Y2H) [PMID 17145710]